9-(2,3-dihydroxypropyl)adenine
Homo sapiens, Comparative Toxicogenomics Database, MeSH C016391

9-(2,3-dihydroxypropyl)adenine results in increased expression of mRNA:
- MYC, TERT (PMID 18045574)
